Organism: Mus musculus
Source: miRTarBase
Content: experimentally tested microRNA to target interactions; genes are those of the organism named

Weak evidence from HITS-CLIP, PMID 19536157 (2):
- Ptprb (protein tyrosine phosphatase receptor type B)
- Map3k7 (mitogen-activated protein kinase kinase kinase 7)

Weak evidence from HITS-CLIP, PMID 21258322 (14):
4921536K21Rik Ap4e1 Bbs1 Camk2n1 Cirsr Cyb561d1 Elovl2 Fign Frmd3 Mpg Rab11fip5 S1pr3 Slc1a2 Tpmt

Weak evidence from HITS-CLIP, PMID 23142080 (1):
Slc17a7

Weak evidence from HITS-CLIP, PMID 23597149 (1):
Elovl1

Weak evidence from HITS-CLIP, PMID 25083871 (2):
Rinl, Lhfpl4

microRNA: mmu-miR-1306-5p
